NDE1 (Homo sapiens): relations recorded in Comparative Toxicogenomics Database
This database curates links between chemicals and genes. Its gene-to-gene pairs are inferred by rule, often only because both genes are linked to the same chemical, so the cited papers may not show a direct effect.

NDE1 has its expression controlled by NOG [PMID 27188386].
NDE1 has its state changed by OGA.
NDE1 is affected by 17beta-estradiol [PMID 19167446]; 4-phenylbutyric acid [PMID 14583596]; Aflatoxin B2 alpha [PMID 30157460]; Enterolactone [PMID 19167446]; FR900359 [PMID 37730182]; Resveratrol [PMID 19167446, 23557933]; Vincristine [PMID 23649840]; acrolein [PMID 32699268]; acrylamide [PMID 32763439]; aflatoxin B1 [PMID 20106945, 27153756, 30157460]; alpha-pinene [PMID 32699268]; aristolochic acid A [PMID 33212167]; benzo[a]pyrene [PMID 20106945, 21632981, 26238291, 32234424]; benzo[a]pyrene diol epoxide I [PMID 19150397, 20382639]; butanal [PMID 26079696]; cadmium atom [PMID 21120746, 35301059]; caffeine [PMID 35688186]; calcitriol [PMID 21592394]; cannabidiol [PMID 27918106]; cisplatin [PMID 27392435]; copper(II) sulfate [PMID 19549813]; coumestrol [PMID 19167446]; cyclosporin A [PMID 25562108]; dicrotophos [PMID 28302478]; dorsomorphin [PMID 27188386].
NDE1 is affected by doxorubicin [PMID 29803840]; enzyme inhibitor [PMID 23301498]; menadione [PMID 20044591]; ozone [PMID 32699268]; paracetamol [PMID 29067470]; phenylmercury acetate [PMID 27188386]; sunitinib [PMID 31533062]; testosterone [PMID 21592394]; valproic acid [PMID 23179753, 28001369]; volatile organic compound [PMID 32699268]; zoledronic acid [PMID 20977926].